Organism: Homo sapiens
Source: UniProt tissue, tissue

Members (4):
CXADR, PREPL, SLC5A4, SYT2

Category: Neuromuscular junction